Caption: Molecular snapshot of the metabolic pathways within the termite gut microbial community. The enzymatic pathways of multiple enzymes are illustrated. Black arrows represent complete pathways; every enzyme was identified. Gray arrows and gray text represent incomplete pathways. The legend is color coded to the EC numbers. Ala, alanine; Arg, arginine; Asp, aspartate; Cys, cysteine; Gln, glutamine; Glu, glutamate; Ile, isoleucine; Leu, leucine; Met, methionine; Phe, phenylalanine; PPi, pyrophosphate; PPP, pentose phosphate pathway; Ser, serine; THF, tetrahydrofolate; Trp, tryptophan; Tyr, tyrosine; Val, valine.
Paper: Proteome insights into the symbiotic relationship between a captive colony of Nasutitermes corniger and its hindgut microbiome. Kristin E Burnum, et al. ISME J. 2011 Jan;5(1):161-164. PMC3105668, F1
Pathway figure: Molecular snapshot of the metabolic pathways within the termite gut microbial community
